BANP
Type: protein
Organism: Homo sapiens
Identifier: Q8N9N5
Protein name: Protein BANP

Curated causal relations that act on it:
1. ERK1/2 (protein family: MAPK3, MAPK1) down-regulates the activity of BANP by phosphorylation at Thr337 (VKSFSRRtPNSSSYC), Thr352 (PSEPMMStPPPASEL).
  Evidence (PMID 26080397; Homo sapiens, HeLa cell): ERK-MAPK pathway that regulates alternative splicing facilitates ERK-1/2-mediated phosphorylation of SMAR1 at threonines 345 and 360 and localizes SMAR1 to the cytoplasm, preventing its interaction with Sam68.